Caption: Redox control of the cell cycle and cardiovascular diseases. Receptor-mediated ROS signaling can activate cellular proliferation during atherosclerosis. ROS generated from PDGF–ligand interaction can convert PTEN from the reduced form (phosphatase active) to the disulfide form (phosphatase inactive). Inactive PTEN can favor AKT phosphorylation, which in turn can phosphorylate GSK-3β, thereby stabilizing cyclin D1 and facilitating proliferation. ROS signaling can also initiate the ERK pathway, activating growth-promoting transcription factors, c-fos and c-myc. c-fos and c-myc can transcriptionally activate cyclin D1 and cyclin A expression, supporting proliferation. Nitric oxide inhibits proliferation by suppressing cyclin A expression and increasing p21 protein levels.
Paper: Redox Control of the Cell Cycle in Health and Disease. Ehab H. Sarsour, et al. Antioxid Redox Signal. 2009 Dec;11(12):2985-3011. PMC2783918, F10
Pathway figure: Redox control of the cell cycle and cardiovascular diseases
